Organism: Homo sapiens
Source: UniProt keyword, keyword

Members (26):
1. CHCHD2, DNAJC13, DNAJC6, EIF4G1, FBXO7, GBA1, GIGYF2, HTRA2, LRRK2, PARK7, PINK1, PLA2G6, PRKN, PSAP, PTPA, RAB32, RAB39B, SNCA, SNCAIP, SYNJ1, TH, TMEM175, TMEM230, UCHL1, VPS13C, VPS35

Category: Parkinson disease